# THAP9
Organism: Homo sapiens
Identifier: Q9H5L6
Protein name: DNA transposase THAP9

Regulation collected from pathway and interaction resources:
AR (Androgen receptor) regulates transcription of THAP9 [HTRIdb; PMID 20610535]
FOXP3 (Forkhead box protein P3) regulates transcription of THAP9 [HTRIdb; PMID 20554955]

Intercellular roles and location: intracellular